Schematic representation of the yeast Snf1/Mig1 signaling pathway
Yeast AMP-activated Protein Kinase Monitors Glucose Concentration Changes and Absolute Glucose Levels. Loubna Bendrioua, et al. J Biol Chem. 2014 May 2;289(18):12863-12875. PMC4007474, F1

Schematic representation of the yeast Snf1/Mig1 signaling pathway. Shown is the Snf1/Mig1 pathway in the presence of high and low glucose levels in the growth medium. At high glucose levels, hexokinase PII (Hxk2) phosphorylates glucose, and glycolysis is fully active. The Glc7 phosphatase keeps Snf1 and Mig1 dephosphorylated, and, hence, Mig1 is located in the nucleus and, in complex with Cyc8 and Tup1, represses gene expression. At low glucose levels, hexokinase PI (Hxk1) and glucokinase (Glk1) also participate in glucose phosphorylation, but glycolysis is running at lower rate. ADP/AMP protect the SNF1 complex from dephosphorylation, and SNF1 phosphorylates Mig1, mediating its dissociation from Cyc8 and Tup1 and its nuclear exit. Snf1 is phosphorylated by three upstream kinases (Sak1, Tos3, and Elm1). Only Sak1 is shown. Glc-6-P, glucose 6-phosphate; Hxt, hexose transporter.

Text mining of the figure suggests these Homo sapiens genes: HAND1, HK2, ZC3H12A, VPS4B, HIRA, UBQLN3
